Deoxymyxol (cpd14662) in ModelSEED biochemistry

formula C40H56O2, charge 0, mass 568.0; SMILES CC1=C(/C=C/C(C)=C/C=C/C(C)=C/C=C/C=C(C)/C=C/C=C(C)/C=C/C=C(C)/C=C/[C@H](O)C(C)(C)O)C(C)(C)CCC1; InChIKey OMJAWWPQNWDDBQ-PFLGIBGRSA-N

KEGG C15933

Formed in:
- gamma-Carotene => Deoxymyxol (rxn07383)
Consumed in:
- Deoxymyxol => (2'S)-Deoxymyxol 2'-(2,4-di-O-methyl-alpha-L-fucoside) (rxn07384)